intermediate cleaving peptidase 55
EC 3.4.11.26
Class: Hydrolases > Acting on peptide bonds (peptidases) > Aminopeptidases
Also called: Icp55; mitochondrial intermediate cleaving peptidase 55 kDa

Reaction:
* The enzyme cleaves the Pro36-Pro37 bond of cysteine desulfurase (EC 2.8.1.7) removing three amino acid residues (Tyr-Ser-Pro) from the N-terminus after cleavage by mitochondrial processing peptidase.

Comment:
* Icp55 removes the destabilizing N-terminal amino acid residues that are left after cleavage by the mitochondrial processing peptidase, leading to the stabilisation of the substrate. The enzyme can remove single amino acids or a short peptide, as in the case of cysteine desulfurase (EC 2.8.1.7), where three amino acids are removed.

Orthologs:
* intermediate cleaving peptidase 55 (ICP55, K18573): budding yeast ICP55

History:
* EC 3.4.11.26 created 2011

References:
* Naamati A et al. Dual targeting of Nfs1 and discovery of its novel processing enzyme, Icp55. J Biol Chem 284:30200-8 (2009) PMID:19720832
* Vogtle FN et al. Global analysis of the mitochondrial N-proteome identifies a processing peptidase critical for protein stability. Cell 139:428-39 (2009) PMID:19837041
